A biosynthetic gene cluster
Organism: Rosellinia necatrix (NCBI taxon 77044)
Biosynthetic class: terpene
Locus: DF977497.1, positions 11097-27954. Evidence linking the locus to the compound: Heterologous expression
Annotation: completeness unknown, quality questionable.

Genes, in cluster order
- SAMD00023353_5200030 (GAP90682.1): putative pentalenene synthase. predicted role: biosynthetic; domains Terpene_synth_C
- SAMD00023353_5200040 (GAW26838.1): putative cytochrome P450. predicted role: biosynthetic, additional; domains p450
- SAMD00023353_5200050 (GAW26839.1): putative family methyltransferase
- SAMD00023353_5200060 (GAP90684.1): putative glycosyltransferase family 1 protein. predicted role: biosynthetic, additional; EC 4.2.1.47
- SAMD00023353_5200070 (GAP90685.1): putative benzoate 4-monooxygenase cytochrome. predicted role: biosynthetic, additional; domains p450
- SAMD00023353_5200080 (GAP90686.1): hypothetical protein
- SAMD00023353_5200090 (GAP90687.1): putative cytochrome P450. predicted role: biosynthetic, additional; domains p450
- SAMD00023353_5200100 (GAP90688.2): putative cytochrome P450. predicted role: biosynthetic, additional; domains p450

References: doi:10.26434/chemrxiv-2022-dst89

This cluster makes sordaricin B (MIBiG BGC0002651).

Compounds
- sordaricin B: SMILES C[C@@H]1CC[C@@H]2[C@@H]1C[C@@]3([C@@H]4C[C@]2([C@]3(C(=C4)C(C)C)C(=O)O)C(=O)O)CO; database ids npatlas:NPA025479